Iohexol Drug Metabolism Action Pathway (SMP0143727, PW145395)

Organism: Homo sapiens
Category: Drug Action

Compounds and other labels in the diagram:
Iohexol